sog-4 (WB:WBGene00004937)
Organism: Caenorhabditis elegans
Type: Gene Ontology causal activity model

Annotated activities:
- WBGene00004937 acts causally upstream of or within embryo development ending in birth or egg hatching [genetic interaction: PMID 8307319]
- WBGene00004937 acts causally upstream of or within germ cell development [genetic interaction: PMID 8307319]